dGTP:depurinated-DNA purine transferase
KEGG reaction R07278

## Equation
dGTP + Depurinated DNA <=> Deoxyribose triphosphate + DNA containing guanine

## Compounds
* dGTP (C00286, C10H16N5O13P3)
* Depurinated DNA (C02270, C5H11O7P(C5H8O5PR)n(C5H8O5PR)n)
* DNA containing guanine (C11475, C10H14N5O7P(C5H8O5PR)n(C5H8O5PR)n)
* Deoxyribose triphosphate (C12347, C5H13O13P3)

## Substrate-product pairs
* dGTP / Deoxyribose triphosphate (RC01021)
* Depurinated DNA / DNA containing guanine (RC01021)

## Enzymes
* dATP(dGTP)---DNA purinetransferase (EC 2.6.99.1)
